Pathway figure: Working hypothesis of uridine nucleotide signaling in human EC cells lining the GI mucosa
Paper: UTP – Gated Signaling Pathways of 5-HT Release from BON Cells as a Model of Human Enterochromaffin Cells. Andromeda Liñán-Rico, et al. Front Pharmacol. 2017;8:429. PMC5508028, FIGURE 14

Caption: Working hypothesis of uridine nucleotide signaling in human EC cells lining the GI mucosa. UTP (or UDP) activate P2Y4 and P2Y6 receptors in EC cells to elevate intracellular free Ca2+ levels ([Ca2+]i) and generate Ca2+ oscillations or monophasic Ca2+ transients, and cause membrane depolarization. UTP acts via P2Y4 to stimulate a Gq/PLC-PIP2-IP3-IP3R/SERCA signaling pathway to elevate [Ca2+]i associated with Ca2+ responses that triggers a Ca2+ dependent 5-HT secretion in EC cells. In addition, patch-clamp studies revealed that UTP increases ICa currents by activation of VOCCs via P2Y4; P2Y6 is presumed to have an inhibitory effect on VOCCs. As well, activation of P2Y4 causes a Vm depolarization that was independent of VOCC activation, but was eliminated by the Kv7.1/7.2/7.3 channel inhibitor XE-991. We hypothesize that UTP depolarizes the cell by reducing a potassium conductance (not yet identified), which occurs as a consequence of depleting PIP2 from the membrane by its conversion to IP3 after PLC activation. Vm depolarization seems not linked to Ca2+ dependent 5-HT release but it may play a role in the fine tuning of the pathway. In a parallel way UTP reduced a component of IK currents that was insensitive to XE-991, and the identity of the Kv channel remains unknown. This response does not explain the effect of UTP on Vm depolarization. A rise in intracellular free Ca2+ is required for 5-HT release. However, zero Ca2+ buffer augments both [Ca2+]i inside the cell and 5-HT release. The mechanism for this paradoxical effect of Ca2+ influx is unknown. Concepts are based on data from a BON cell model of human EC cells. Isolated EC cells from human intestinal surgical specimens were used to confirm effect of UTP on 5-HT release and expression of P2Y4 and P2Y6 receptors.
